1,4-dihydroxy-2-naphthoate biosynthesis in Parasynechococcus marenigrum (strain WH8102)

Class: Quinol/quinone metabolism

Sub-pathway: 1,4-dihydroxy-2-naphthoate from chorismate
Step 2 of 7: 2-succinyl-5-enolpyruvyl-6-hydroxy-3-cyclohexene-1-carboxylate synthase, gene menD (SYNW0997), UniProt Q7U7I5, EC 2.2.1.9
  isochorismate + 2-oxoglutarate + H(+) = 5-enolpyruvoyl-6-hydroxy-2-succinyl-cyclohex-3-ene-1-carboxylate + CO2 [RHEA:25593]
  Cofactors: Mg(2+), Mn(2+), thiamine diphosphate
  Evidence for the pathway: by sequence model
Step 7 of 7: 1,4-dihydroxy-2-naphthoyl-CoA hydrolase, gene SYNW2301, UniProt Q7U3X6, EC 3.1.2.28
  1,4-dihydroxy-2-naphthoyl-CoA + H2O = 1,4-dihydroxy-2-naphthoate + CoA + H(+) [RHEA:26309]
  Evidence for the pathway: by sequence model
